MNXR134753: N2-acetyl-L-aminoadipate kinase

Reaction: H(+) (MNXM1) + ATP (MNXM3) + N-acetyl-L-2-aminoadipic acid (MNXM733788) = N-acetyl-L-2-aminoadipic acid 6-phosphate (MNXM2404) + ADP (MNXM40333)
Mass and charge balanced.
Compounds:
- H(+) (MNXM1; mnx:PROTON), H, charge 1, SMILES [H+]
- ATP (MNXM3; chebi:30616), C10H12N5O13P3, charge -4, SMILES NC1=NC=NC2=C1N=CN2[C@@H]1O[C@H](COP(=O)([O-])OP(=O)([O-])OP(=O)([O-])[O-])[C@@H](O)[C@H]1O
- N-acetyl-L-2-aminoadipic acid (MNXM733788; chebi:31885), C8H13NO5, charge 0, SMILES CC(=O)N[C@@H](CCCC(=O)O)C(=O)O
- N-acetyl-L-2-aminoadipic acid 6-phosphate (MNXM2404; chebi:31887), C8H14NO8P, charge 0, SMILES CC(=O)N[C@@H](CCCC(=O)OP(=O)(O)O)C(=O)O
- ADP (MNXM40333; chebi:456216), C10H12N5O10P2, charge -3, SMILES NC1=NC=NC2=C1N=CN2[C@@H]1O[C@H](COP(=O)([O-])OP(=O)([O-])[O-])[C@@H](O)[C@H]1O
EC numbers: 2.7.2.-

The same reaction in each source database:
- ModelSEED rxn04657 (N2-acetyl-L-aminoadipate kinase; RXN-5182.c): ATP + N2-Acetyl-L-aminoadipate = ADP + N2-Acetyl-L-aminoadipyl-delta-phosphate
